A drug

## Properties
* Component: Umeclidinium bromide, (Vilanterol trifenatate | Vilanterol)

## Efficacy
* Bronchodilator

## Diseases
* Chronic obstructive pulmonary disease

## Metabolism
* Enzyme: CYP2D6, CYP3A4

## Class
* Cardiovascular agent
* DG01456  Adrenergic receptor agonist
* DG01455  beta-Adrenergic receptor agonist
* DG01453  beta3-Adrenergic receptor agonist
* Metabolizing enzyme substrate
* DG01644  CYP2D6 substrate
* DG01633  CYP3A/CYP3A4 substrate
* DG02913  CYP3A4 substrate

This drug is Umeclidinium bromide and vilanterol.
KEGG drug D10533
Also called: Anoro (TN)

## Classification
* Anatomical Therapeutic Chemical (ATC) classification > R RESPIRATORY SYSTEM > R03 DRUGS FOR OBSTRUCTIVE AIRWAY DISEASES > R03A ADRENERGICS, INHALANTS > R03AL Adrenergics in combination with anticholinergics incl. triple combinations with corticosteroids > R03AL03 Vilanterol and umeclidinium bromide
* USP drug classification > Respiratory Tract/Pulmonary Agents > Bronchodilator Combinations > Umeclidinium/ Vilanterol
* Therapeutic category of drugs in Japan > 2  Agents affecting individual organs > 22  Respiratory organ agents > 225  Bronchodilators > 2259  Others
* Drug groups > Cardiovascular agent > DG01456  Adrenergic receptor agonist > DG01455  beta-Adrenergic receptor agonist > DG01453  beta3-Adrenergic receptor agonist
* Drug groups > Metabolizing enzyme substrate > DG01644  CYP2D6 substrate
* Drug groups > Metabolizing enzyme substrate > DG01633  CYP3A/CYP3A4 substrate > DG02913  CYP3A4 substrate
* New drug approvals in the USA [br08319.html] > New molecular entities and new therapeutic biological products
* New drug approvals in Europe [br08329.html] > European public assessment reports (EPAR) authorised medicine
* New drug approvals in Japan [br08318.html] > Drugs with new active ingredients
* New drug approvals in the USA, Europe and Japan [br08328.html] > Approval dates by FDA, EMA and PMDA
* Drug metabolizing enzymes and transporters [br08309.html] > Drug metabolizing enzymes

## Comment
* Umeclidinium bromide is primarily metabolized by CYP2D6.
* Vilanterol trifenatate is primarily metabolized by CYP3A4.
* Therapeutic category: 2259
* ATC code: R03AL03
* Product: D10533<JP/US>

## Cross-references
* PubChem: 254741495
